Category: Extracellular matrix
Organism: Homo sapiens
Source: UniProt keyword, keyword

Members (277):
ACAN, ADAMTS1, ADAMTS10, ADAMTS12, ADAMTS14, ADAMTS15, ADAMTS16, ADAMTS17, ADAMTS18, ADAMTS19, ADAMTS2, ADAMTS20, ADAMTS3, ADAMTS4, ADAMTS5, ADAMTS6, ADAMTS7, ADAMTS8, ADAMTS9, ADAMTSL1, ADAMTSL3, ADAMTSL4, ADAMTSL5, AGRN, AMBN, AMBP, AMELX, AMELY, ANGPTL4, ANXA2, ANXA2P2, APOE, ASPN, BCAN, BGN, BMP1, BMP4, C6orf15, CALR, CCDC80, CCN2, CHAD, CHADL, CHL1, CILP, CILP2, CLIC3, CNMD, COCH, COL10A1
COL11A1, COL11A2, COL12A1, COL14A1, COL15A1, COL16A1, COL17A1, COL18A1, COL19A1, COL1A1, COL1A2, COL21A1, COL22A1, COL24A1, COL26A1, COL27A1, COL28A1, COL2A1, COL3A1, COL4A1, COL4A2, COL4A3, COL4A4, COL4A5, COL4A6, COL5A1, COL5A2, COL5A3, COL6A1, COL6A2, COL6A3, COL6A5, COL6A6, COL7A1, COL8A1, COL8A2, COL9A1, COL9A2, COL9A3, COMP, CPA6, CPZ, CRTAC1, CRTAP, CTHRC1, DCN, DMP1, DPT, DSPP, ECM1
ECM2, EFEMP1, EFEMP2, EGFL6, EGFLAM, ELN, EMID1, EMILIN1, EMILIN2, EMILIN3, ENAM, EPYC, EYS, FBLN1, FBLN2, FBLN5, FBLN7, FBN1, FBN2, FBN3, FLRT2, FMOD, FN1, FREM1, FREM3, GFOD2, GLDN, HAPLN1, HAPLN2, HAPLN3, HAPLN4, HMCN1, HMCN2, HPSE2, HSPG2, IMPG1, IMPG2, KAZALD1, KERA, LAD1, LAMA1, LAMA2, LAMA3, LAMA4, LAMA5, LAMB1, LAMB2, LAMB3, LAMB4, LAMC1
LAMC2, LAMC3, LGALS1, LGALS3BP, LOXL1, LOXL2, LPL, LTBP1, LTBP2, LTBP3, LTBP4, LUM, MAMDC2, MATN1, MEPE, MFAP2, MFAP4, MFAP5, MMP1, MMP10, MMP11, MMP12, MMP13, MMP16, MMP17, MMP19, MMP2, MMP20, MMP24, MMP25, MMP26, MMP28, MMP3, MMP7, MMP8, MMP9, MMRN2, MYOC, NID1, NID2, NPNT, NTN3, NTN4, NYX, OGN, OMD, OPTC, OTOA, OTOL1, P3H1
PODN, PODNL1, POSTN, PRELP, PRSS36, PXDN, RBP3, RELN, RPTN, RTBDN, SBSPON, SERPINA1, SFTPA1, SFTPA2, SFTPD, SMOC1, SMOC2, SNED1, SNORC, SOST, SPARC, SPARCL1, SPOCK1, SPOCK2, SPOCK3, SPON1, SPON2, TECTA, TECTB, TFF3, TGFB1, TGFB2, TGFB3, TGFBI, TGFBR3, TGM2, THBS1, THBS4, THSD4, TIMP3, TINAG, TNC, TNN, TNR, TNXB, UCMA, VCAN, VEGFA, VIT, VWA1
VWC2, VWF, WNT1, WNT10A, WNT10B, WNT11, WNT16, WNT2, WNT2B, WNT3, WNT3A, WNT4, WNT5A, WNT5B, WNT6, WNT7A, WNT7B, WNT8A, WNT8B, WNT9A, WNT9B, ZG16, ZP1, ZP2, ZP3, ZP4, ZPLD1